Interactions between proteins, cells, and lentiviral infection for the GIMAP2 gene in PBNCs, as analyzed by the Pathway Studio program
Gene Expression Profile in Peripheral Blood Nuclear Cells of Small Ruminant Lentivirus-Seropositive and Seronegative Dairy Goats in Their First Lactation. Joanna Pławińska-Czarnak, et al. Animals (Basel). 2021 Apr;11(4):940. PMC8066113, F2

Interactions between proteins, cells, and lentiviral infection for the GIMAP2 gene in PBNCs, as analyzed by the Pathway Studio program []. Blue highlights upregulation in SRLV-SP goats vs. SRLV-SN goats; GIMAP2—GTPase, IMAP family member 2; GIMAP7—GTPase, IMAP family member 7 (GIMAP7 -> GIMAP2 can stimulate both its own GTPase activity and that of GIMAP2 by dimerization and the provision of a catalytic arginine finger); DNM1L—dynamin-1-like protein (gene encodes a member of the dynamin superfamily of GTPases); SLC7A7—solute carrier family 7 member 7 (regulates 11 gene expression signature genes, including GIMAP2, IL10RA, and IL18as); IL7R—interleukin 7 receptors (->Regulation IL7R->GIMAP2; the signal given by IL-7/IL-7R affects the regulation of apoptosis, cell cycle progression, and differentiation, cell type CD4+ T cell); GDP—guanosine diphosphate; GTP—guanosine triphosphate; IL7—interleukin 7; CD4+ T-cell—T-cell surface glycoprotein CD4 precursor (this gene encodes a membrane glycoprotein of T lymphocytes that interacts with major histocompatibility complex class II antigens and is also a receptor for the human immunodeficiency virus).

Possible Homo sapiens genes, matched automatically to the figure's text: IL7, IL7R, GIMAP7, GIMAP2, CD4
